# homeobox protein HoxA/B/C/D13
KEGG ortholog K09298
Symbol: HOX_13

## Diseases
Synpolydactyly (H00459)
Hand-foot-genital syndrome (H00460)
Brachydactyly (H00482)
Ectodermal dysplasia, hair-nail type (H00649)
Guttmacher syndrome (H00859)
Brachydactyly-syndactyly syndrome (H00870)
Syndactyly (H01095)
VACTERL/VATER association (H01195)
Hereditary prostate cancer (H02530)

## Functional classification
KEGG Orthology (KO) > Brite Hierarchies > Protein families: genetic information processing > Transcription factors
Transcription factors > Eukaryotic type > Helix-turn-helix > Homeo domain ANTP: HOXL

## Genes in model organisms
Homo sapiens (human): HOXB13, HOXA13, HOXC13, HOXD13
Mus musculus (house mouse): Hoxa13, Hoxb13, Hoxc13, Hoxd13
Rattus norvegicus (rat): Hoxd13, Hoxb13, Hoxc13, Hoxa13
Danio rerio (zebrafish): hoxd13a, hoxa13b, hoxb13a, hoxa13a, hoxc13a, hoxc13b

## References
Mortlock DP and Innis JW. Mutation of HOXA13 in hand-foot-genital syndrome. Nat Genet 15:179-80 (1997) PMID:9020844
de Stanchina E et al. Selection of homeotic proteins for binding to a human DNA replication origin. J Mol Biol 299:667-80 (2000) doi:10.1006/jmbi.2000.3782
Herault Y et al. Function of the Evx-2 gene in the morphogenesis of vertebrate limbs. EMBO J 15:6727-38 (1996) PMID:8978698
Zeltser L et al. Hoxb-13: a new Hox gene in a distant region of the HOXB cluster maintains colinearity. Development 122:2475-84 (1996) PMID:8756292
